The mechanisms of action of ANG Secreted ANG undergoes receptor-mediated endocytosis from the cell surface to the inside of the cell where it accumulates in the nucleoli under growth conditions or in the cytoplasm under stress conditions
Three decades of research on angiogenin: a review and perspective. Jinghao Sheng, et al. Acta Biochim Biophys Sin (Shanghai). 2016 May;48(5):399-410. PMC4888354, Figure 3

Schematic representation of the mechanisms of action of ANG Secreted ANG undergoes receptor-mediated endocytosis from the cell surface to the inside of the cell where it accumulates in the nucleoli under growth conditions or in the cytoplasm under stress conditions. First, the extracellular ANG activates signal transduction pathways including SAPK/JNK, ERK1/2, and PI3K/AKT pathways, in different cells and cell conditions, although full pathway investigations have yet to be performed. The interaction between ANG and cell-surface complex could lead to ECM degradation and matrix metalloproteinase activation that promote cell migration and invasion. Second, the cytoplasmic ANG cleaves the tRNA to form tiRNA in response to stress, while the 5′-tiRNA interacts with the translational silencer YB-1 to inhibit translational initiation by recruiting eIF4G/A from uncapped mRNAs. ANG also inhibits the serine-15 phosphorylation of p53 and the subsequent binding of Mdm2, resulting in ubiquitination of p53. In addition, cytoplasmic ANG can optimize stress fiber assembly and focal adhesion formation to accommodate cell migration. Third, the nuclear ANG contributes to the rRNA transcription/procession and mRNA transcription under growth conditions. Further details can be found in the text. SAPK/JNK, stress-associated protein kinase/c-Jun N-terminal kinase; ERK1/2, extracellular signal-related kinase 1/2; YB-1, Y box binding protein 1; eIF4, eukaryotic initiation factor-4; Mdm2, MDM2 protooncogene, E3 ubiquitin protein ligase; RNH1, human placental ribonuclease inhibitor; ECM, extracellular matrix; LR, lipid raft; uPAR, urokinase plasminogen activator receptor; uPA, urokinase plasminogen activator; A2, annexin A2; S100, calpactin S100-A10; VT, vitronectin; PLSG, plasminogen; PLN, plasmin; PLSCR1, phospholipid scramblase 1.

Candidate Homo sapiens genes, from OCR of the figure and alias matching: PLN, MT-TA, MDM2, RNH1, FST, PLSCR1
